Amphotericin B
Mus musculus, Comparative Toxicogenomics Database, MeSH D000666

Amphotericin B results in increased expression of:
- Mir140, Mir205, Mir221, Mir23a, Mir31 (PMID 40036580)

Amphotericin B results in increased expression of protein:
- Casp3, Map1lc3b (PMID 23988732)

Interactions in context:
- [Vancomycin co-treated with Neomycin co-treated with Ampicillin co-treated with Metronidazole co-treated with Amphotericin B] results in decreased expression of ABCA1 mRNA (PMID 36464106)
- [Vancomycin co-treated with Neomycin co-treated with Ampicillin co-treated with Metronidazole co-treated with Amphotericin B] results in increased expression of ABCB11 mRNA (PMID 36464106)
- [Vancomycin co-treated with Neomycin co-treated with Ampicillin co-treated with Metronidazole co-treated with Amphotericin B] results in increased expression of ABCB1A mRNA (PMID 36464106)
- [Sodium Selenite results in increased abundance of Selenium] inhibits the reaction [[Vancomycin co-treated with Neomycin co-treated with Ampicillin co-treated with Metronidazole co-treated with Amphotericin B] results in increased expression of ABCC2 mRNA] (PMID 36464106)
- [Vancomycin co-treated with Neomycin co-treated with Ampicillin co-treated with Metronidazole co-treated with Amphotericin B] results in increased expression of ABCC2 mRNA (PMID 36464106)
- [Vancomycin co-treated with Neomycin co-treated with Ampicillin co-treated with Metronidazole co-treated with Amphotericin B] results in increased expression of ABCC3 mRNA (PMID 36464106)
- [Sodium Selenite results in increased abundance of Selenium] inhibits the reaction [[Vancomycin co-treated with Neomycin co-treated with Ampicillin co-treated with Metronidazole co-treated with Amphotericin B] results in increased expression of ABCG2 mRNA] (PMID 36464106)
- [Vancomycin co-treated with Neomycin co-treated with Ampicillin co-treated with Metronidazole co-treated with Amphotericin B] results in increased expression of ABCG2 mRNA (PMID 36464106)
- [Sodium Selenite results in increased abundance of Selenium] inhibits the reaction [[Vancomycin co-treated with Neomycin co-treated with Ampicillin co-treated with Metronidazole co-treated with Amphotericin B] results in decreased expression of ABCG5 mRNA] (PMID 36464106)
- [Vancomycin co-treated with Neomycin co-treated with Ampicillin co-treated with Metronidazole co-treated with Amphotericin B] results in decreased expression of ABCG5 mRNA (PMID 36464106)
- [Sodium Selenite results in increased abundance of Selenium] inhibits the reaction [[Vancomycin co-treated with Neomycin co-treated with Ampicillin co-treated with Metronidazole co-treated with Amphotericin B] results in decreased expression of CYP27A1 mRNA] (PMID 36464106)
- [Vancomycin co-treated with Neomycin co-treated with Ampicillin co-treated with Metronidazole co-treated with Amphotericin B] results in decreased expression of CYP27A1 mRNA (PMID 36464106)
- [Sodium Selenite results in increased abundance of Selenium] inhibits the reaction [[Vancomycin co-treated with Neomycin co-treated with Ampicillin co-treated with Metronidazole co-treated with Amphotericin B] results in decreased expression of CYP7A1 mRNA] (PMID 36464106)
- [Vancomycin co-treated with Neomycin co-treated with Ampicillin co-treated with Metronidazole co-treated with Amphotericin B] results in decreased expression of CYP7A1 mRNA (PMID 36464106)
- [Vancomycin co-treated with Neomycin co-treated with Ampicillin co-treated with Metronidazole co-treated with Amphotericin B] results in decreased expression of CYP7B1 mRNA (PMID 36464106)
- [Sodium Selenite results in increased abundance of Selenium] inhibits the reaction [[Vancomycin co-treated with Neomycin co-treated with Ampicillin co-treated with Metronidazole co-treated with Amphotericin B] results in decreased expression of CYP8B1 mRNA] (PMID 36464106)
- [Vancomycin co-treated with Neomycin co-treated with Ampicillin co-treated with Metronidazole co-treated with Amphotericin B] results in decreased expression of CYP8B1 mRNA (PMID 36464106)
- [Sodium Selenite results in increased abundance of Selenium] inhibits the reaction [[Vancomycin co-treated with Neomycin co-treated with Ampicillin co-treated with Metronidazole co-treated with Amphotericin B] results in increased expression of FASN mRNA] (PMID 36464106)
- [Vancomycin co-treated with Neomycin co-treated with Ampicillin co-treated with Metronidazole co-treated with Amphotericin B] results in increased expression of FASN mRNA (PMID 36464106)
- [Sodium Selenite results in increased abundance of Selenium] inhibits the reaction [[Vancomycin co-treated with Neomycin co-treated with Ampicillin co-treated with Metronidazole co-treated with Amphotericin B] results in increased activity of GPT protein] (PMID 36464106)
- [Vancomycin co-treated with Neomycin co-treated with Ampicillin co-treated with Metronidazole co-treated with Amphotericin B] results in increased activity of GPT protein (PMID 36464106)
- [Sodium Selenite results in increased abundance of Selenium] inhibits the reaction [[Vancomycin co-treated with Neomycin co-treated with Ampicillin co-treated with Metronidazole co-treated with Amphotericin B] results in increased expression of HMGCR mRNA] (PMID 36464106)
- [Vancomycin co-treated with Neomycin co-treated with Ampicillin co-treated with Metronidazole co-treated with Amphotericin B] results in increased expression of HMGCR mRNA (PMID 36464106)
- [Sodium Selenite results in increased abundance of Selenium] inhibits the reaction [[Vancomycin co-treated with Neomycin co-treated with Ampicillin co-treated with Metronidazole co-treated with Amphotericin B] results in increased expression of LDLR mRNA] (PMID 36464106)
- [Vancomycin co-treated with Neomycin co-treated with Ampicillin co-treated with Metronidazole co-treated with Amphotericin B] results in increased expression of LDLR mRNA (PMID 36464106)
- [Sodium Selenite results in increased abundance of Selenium] inhibits the reaction [[Vancomycin co-treated with Neomycin co-treated with Ampicillin co-treated with Metronidazole co-treated with Amphotericin B] results in increased expression of LPIN1 mRNA] (PMID 36464106)
- [Vancomycin co-treated with Neomycin co-treated with Ampicillin co-treated with Metronidazole co-treated with Amphotericin B] results in increased expression of LPIN1 mRNA (PMID 36464106)
- [Vancomycin co-treated with Neomycin co-treated with Ampicillin co-treated with Metronidazole co-treated with Amphotericin B] results in increased expression of SLC22A7 mRNA (PMID 36464106)
- [Vancomycin co-treated with Neomycin co-treated with Ampicillin co-treated with Metronidazole co-treated with Amphotericin B] results in increased expression of SQLE mRNA (PMID 36464106)
- [Sodium Selenite results in increased abundance of Selenium] inhibits the reaction [[Vancomycin co-treated with Neomycin co-treated with Ampicillin co-treated with Metronidazole co-treated with Amphotericin B] results in increased expression of SREBF1 mRNA] (PMID 36464106)
- [Vancomycin co-treated with Neomycin co-treated with Ampicillin co-treated with Metronidazole co-treated with Amphotericin B] results in increased expression of SREBF1 mRNA (PMID 36464106)
- [Vancomycin co-treated with Neomycin co-treated with Ampicillin co-treated with Metronidazole co-treated with Amphotericin B] results in increased expression of SREBF2 mRNA (PMID 36464106)

Effects on cell and tissue processes:
- [Sodium Selenite results in increased abundance of Selenium] inhibits the reaction [[Vancomycin co-treated with Neomycin co-treated with Ampicillin co-treated with Metronidazole co-treated with Amphotericin B] results in increased alkaline phosphatase activity], in Plasma (PMID 36464106)
- [Vancomycin co-treated with Neomycin co-treated with Ampicillin co-treated with Metronidazole co-treated with Amphotericin B] results in increased alkaline phosphatase activity, in Plasma (PMID 36464106)
- [Sodium Selenite results in increased abundance of Selenium] inhibits the reaction [[Vancomycin co-treated with Neomycin co-treated with Ampicillin co-treated with Metronidazole co-treated with Amphotericin B] affects bile acid metabolic process], in Plasma (PMID 36464106)
- [Vancomycin co-treated with Neomycin co-treated with Ampicillin co-treated with Metronidazole co-treated with Amphotericin B] affects bile acid metabolic process, in Plasma (PMID 36464106)
- [Ampicillin co-treated with Vancomycin co-treated with Metronidazole co-treated with Neomycin co-treated with Amphotericin B] affects cadmium ion homeostasis, in Liver (PMID 32033263)
- [Sodium Selenite results in increased abundance of Selenium] inhibits the reaction [[[Vancomycin co-treated with Neomycin co-treated with Ampicillin co-treated with Metronidazole co-treated with Amphotericin B] affects cholesterol metabolic process] which results in increased abundance of Cholesterol], in Hepatocytes (PMID 36464106)
- [Vancomycin co-treated with Neomycin co-treated with Ampicillin co-treated with Metronidazole co-treated with Amphotericin B] affects cholesterol metabolic process, in Hepatocytes (PMID 36464106)
- [[Vancomycin co-treated with Neomycin co-treated with Ampicillin co-treated with Metronidazole co-treated with Amphotericin B] affects cholesterol metabolic process] which results in increased abundance of Cholesterol, in Hepatocytes (PMID 36464106)
- [Ampicillin co-treated with Vancomycin co-treated with Metronidazole co-treated with Neomycin co-treated with Amphotericin B] inhibits the reaction [[Cadmium results in decreased intestinal epithelial structure maintenance] which results in increased transport of fluorescein isothiocyanate dextran], in Intestines (PMID 32033263)
- Amphotericin B results in increased negative regulation of cell population proliferation, in Macrophages, Cell Line, Tumor (PMID 32112863)
- Amphotericin B results in increased positive regulation of cell death, in Macrophages, Peritoneal (PMID 33823240)
